A human disease entry

Pathogens
  Human mastadenovirus B

The disease described above: Pharyngoconjunctival fever
KEGG disease H01420
Category: Viral infectious disease

Pharyngoconjunctival fever (PCF) is a syndrome attributed to human adenovirus B, particularly serotype 3, which causes small outbreaks, mainly among children. The syndrome may occur sporadically and can cause outbreaks in families and other closed populations. The main sources of infection are contaminated waters of swimming pools and water reservoirs. Acute onset of PCF comprises fever, pharyngitis, rhinitis, cervical adenopathies and bulbar and palpebral conjunctivitis with moderate follicular reaction which can last for 3-5 days. PCF associated ocular inflammation begins unilateral and generally becomes bilateral in the course of the disease.

Classification
  Human diseases in ICD-11 classification > 01 Certain infectious or parasitic diseases > Certain other viral diseases > 1D84  Viral conjunctivitis
  Genome-based classification of infectious diseases > Viral infections > Infections caused by dsDNA viruses
  Infectious diseases by law in Japan [br08406.html]

Cross-references
  ICD-11: 1D84.Y

References
  Ghebremedhin B. Human adenovirus: Viral pathogen with increasing importance. Eur J Microbiol Immunol (Bp) 4:26-33 (2014) doi:10.1556/EuJMI.4.2014.1.2
  Harley D et al. A primary school outbreak of pharyngoconjunctival fever caused by adenovirus type 3. Commun Dis Intell 25:9-12 (2001)
